Automatic matches of the figure's words to Homo sapiens gene names (unchecked): SMAD2, SMAD3, PTEN, MTOR
Automatic matches of the figure's words to Mus musculus gene names (unchecked): Smad2, Smad3, Pten, Mtor, tor

Caption: The signaling pathway which miR-21 can regulate multiple functions in astrocytes. TGF-β1 can up-regulate the miR-21 level through binding to TGF-β receptor and SMADs signaling. SMAD2/3 can translocate into nucleus and promote the transcription and maturation of miR-21. After the miR-21 come into the cytoplasm, it can activate the PI3K/Akt/mTOR signaling through inhibiting the PTEN expression. Also TGF-β1 can activate the PI3K/Akt/mTOR signaling, but this can be regulated by miR-21.
Paper: microRNA-21 regulates astrocytic reaction post-acute phase of spinal cord injury through modulating TGF-β signaling. Ronghan Liu, et al. Aging (Albany NY). 2018 Jun;10(6):1474-1488. PMC6046223, F8
Pathway figure: Signaling pathway which miR-21 can regulate multiple functions in astrocytes
